Mcm10 deficiency causes defective-replisome-induced mutagenesis and a dependency on error-free postreplicative repair
Mcm10 deficiency causes defective-replisome-induced mutagenesis and a dependency on error-free postreplicative repair. Jordan R Becker, et al. Cell Cycle. 2014 Jun 1;13(11):1737-1748. PMC4111720, F8

Figure 8. Primer quality affects PRR pathway choice. The cartoon depicts the inherent differences between pol1–1 and mcm10–1 mutants in PRR pathway dynamics. (Left) In pol1–1, intrinsically inaccurate primer synthesis by the Pol1–1 enzyme leads to mismatches unsuitable for pol-δ extension. These primers are likely extended, at least initially, by pol-ζ, which is efficient in adding to terminal mismatches. It is possible that mismatched primers are also unsuitable to initiate template switching, explaining why the Rad5-dependent error-free pathway is not efficiently utilized in these mutants. (Right) Primers in mcm10–1 are synthesized by a wild-type Pol1 enzyme, allowing for engagement in template switching, which promotes cell survival. The dashed line denotes the actual switch from the lagging strand template to the nascent leading strand. *Although the translesion polymerase pol-ζ is activated in both pol1–1 and mcm10–1 mutants, it does not impact survival of either strain.
